Curated chemical-gene interactions, Comparative Toxicogenomics Database
Organism: Bos taurus

Effects on cell and tissue processes:
- the compound inhibits the reaction [quercetin 3'-sulfate results in increased cell population proliferation], in Endothelial Cells (PMID 16611395)
- the compound inhibits the reaction [Nitroglycerin inhibits the reaction [15-Hydroxy-11 alpha,9 alpha-(epoxymethano)prosta-5,13-dienoic Acid results in decreased vasodilation]], in Coronary Vessels (PMID 25576686)

Compound: 1H-(1,2,4)oxadiazolo(4,3-a)quinoxalin-1-one (MeSH C095284)
